MNXR144375: D-arabinose 1-dehydrogenase (NAD(+))

Reaction: NADH (MNXM10) + Unknown (MNXM1104963) = D-lyxose (MNXM1368630) + NAD(+) (MNXM8)
Not balanced or not checked.
Compounds:
- NADH (MNXM10; chebi:57945), C21H27N7O14P2, charge -2, SMILES NC(=O)C1=CN([C@@H]2O[C@H](COP(=O)([O-])OP(=O)([O-])OC[C@H]3O[C@@H](N4C=NC5=C4N=CN=C5N)[C@H](O)[C@@H]3O)[C@@H](O)[C@H]2O)C=CC1
- Unknown (MNXM1104963; sabiorkM:7)
- D-lyxose (MNXM1368630; chebi:16789), C5H10O5, charge 0, SMILES O=C[C@@H](O)[C@@H](O)[C@H](O)CO
- NAD(+) (MNXM8; chebi:57540), C21H26N7O14P2, charge -1, SMILES NC(=O)C1=CC=C[N+]([C@@H]2O[C@H](COP(=O)([O-])OP(=O)([O-])OC[C@H]3O[C@@H](N4C=NC5=C4N=CN=C5N)[C@H](O)[C@@H]3O)[C@@H](O)[C@H]2O)=C1
EC numbers: 1.1.1.116 (D-arabinose 1-dehydrogenase (NAD(+)))

The same reaction in each source database:
- SABIO-RK 12688: NAD+ + D-Lyxose = Unknown + NADH + H+
